MNXR195481: L-amino acid ligase (L-alanylglycine)

Reaction: L-alanine (MNXM1105732) + glycine (MNXM29) + ATP (MNXM3) = L-alanylglycine (MNXM1368447) + H(+) (MNXM1) + ADP (MNXM40333) + phosphate (MNXM9)
Mass and charge balanced.
Compounds:
- L-alanine (MNXM1105732; chebi:57972), C3H7NO2, charge 0, SMILES C[C@H]([NH3+])C(=O)[O-]
- glycine (MNXM29; chebi:57305), C2H5NO2, charge 0, SMILES [NH3+]CC(=O)[O-]
- ATP (MNXM3; chebi:30616), C10H12N5O13P3, charge -4, SMILES NC1=NC=NC2=C1N=CN2[C@@H]1O[C@H](COP(=O)([O-])OP(=O)([O-])OP(=O)([O-])[O-])[C@@H](O)[C@H]1O
- L-alanylglycine (MNXM1368447; chebi:73786), C5H10N2O3, charge 0, SMILES C[C@H]([NH3+])C(=O)NCC(=O)[O-]
- H(+) (MNXM1; mnx:PROTON), H, charge 1, SMILES [H+]
- ADP (MNXM40333; chebi:456216), C10H12N5O10P2, charge -3, SMILES NC1=NC=NC2=C1N=CN2[C@@H]1O[C@H](COP(=O)([O-])OP(=O)([O-])[O-])[C@@H](O)[C@H]1O
- phosphate (MNXM9; chebi:43474), HO4P, charge -2, SMILES [H]OP(=O)([O-])[O-]

The same reaction in each source database:
- ModelSEED rxn09908 (L-amino acid ligase (L-alanylglycine); LAAL2): ATP + Glycine + L-Alanine = ADP + Phosphate + H+ + L-alanylglycine
